SL biosynthesis: Glucosylceramide synthesis enabled by UGCG in CGN membrane (Human)
Organism: Homo sapiens
Type: Gene Ontology causal activity model

Activities:
1. ceramide glucosyltransferase activity, enabled by UGCG [direct assay: PMID 34597626]
   N-acylsphingosine (located in cytoplasmic side of cis-Golgi network membrane) + UDP-alpha-D-glucose (located in cytoplasmic side of cis-Golgi network membrane) => beta-D-glucosyl-N-acylsphingosine (located in cytoplasmic side of cis-Golgi network membrane) [PMID 34597626]
   occurs in: cytoplasmic side of cis-Golgi network membrane [PMID 34597626]
   part of: ganglioside biosynthetic process [PMID 34597626]

Gene products: UGCG